Taurine degradation via aerobic pathway in Desulfonispora thiosulfatigenes

Class: Organosulfur degradation

Sub-pathway: acetyl phosphate and sulfite from taurine
Step 2 of 2: Sulfoacetaldehyde acetyltransferase, gene xsc, UniProt Q93PS3, EC 2.3.3.15
  acetyl phosphate + sulfite + H(+) = sulfoacetaldehyde + phosphate [RHEA:24204]
  Cofactors: Mg(2+), thiamine diphosphate
  Location: Cytoplasm
